(14R,15S)-epoxy-(5Z,8Z,11Z)-eicosatrienoate + O2 = (5S)-hydroperoxy-(14R,15S)-epoxy-(6E,8Z,11Z)-eicosatrienoate
Rhea reaction RHEA:50280

Left side:
- (14R,15S)-epoxy-(5Z,8Z,11Z)-eicosatrienoate [(14R,15S)-EET(1−)]: CHEBI:131965; formula C20H31O3, charge -1; SMILES CCCCC[C@@H]1O[C@@H]1C/C=C\C/C=C\C/C=C\CCCC(=O)[O-]
- O2 [dioxygen]: CHEBI:15379; formula O2, charge 0; SMILES O=O
Right side:
- (5S)-hydroperoxy-(14R,15S)-epoxy-(6E,8Z,11Z)-eicosatrienoate [(5S)-hydroperoxy-(14R,15S)-epoxy-(6E,8Z,11Z)-icosatrienoate]: CHEBI:132067; formula C20H31O5, charge -1; SMILES CCCCC[C@@H]1O[C@@H]1C/C=C\C/C=C\C=C\[C@H](CCCC(=O)[O-])OO
Reaction SMILES (left to right): CCCCC[C@@H]1O[C@@H]1C/C=C\C/C=C\C/C=C\CCCC(=O)[O-].O=O>>CCCCC[C@@H]1O[C@@H]1C/C=C\C/C=C\C=C\[C@H](CCCC(=O)[O-])OO
Status: approved, chemically balanced.

Enzymes curated in Swiss-Prot (7 proteins, 7 organisms):
- Homo sapiens (Human): ALOX15, Polyunsaturated fatty acid lipoxygenase ALOX15 (P16050; physiological direction left-to-right; experimental; PMID:25293588)
- Bos taurus (Bovine): ALOX15, Polyunsaturated fatty acid lipoxygenase ALOX15 (P27479; physiological direction left-to-right; by similarity)
- Mus musculus (Mouse): Alox15, Polyunsaturated fatty acid lipoxygenase ALOX15 (P39654; physiological direction left-to-right; by similarity)
- Oryctolagus cuniculus (Rabbit): ALOX15, Polyunsaturated fatty acid lipoxygenase ALOX15 (P12530; physiological direction left-to-right; by similarity)
- Pongo abelii (Sumatran orangutan) (Pongo pygmaeus abelii): ALOX15, Polyunsaturated fatty acid lipoxygenase ALOX15 (Q5RBE8; physiological direction left-to-right; by similarity)
- Rattus norvegicus (Rat): Alox15, Polyunsaturated fatty acid lipoxygenase ALOX15 (Q02759; physiological direction left-to-right; by similarity)
- Sus scrofa (Pig): ALOX15, Polyunsaturated fatty acid lipoxygenase ALOX15 (P16469; physiological direction left-to-right; by similarity)

Literature: PMID:25293588
